A drug

[Properties]
Formula: C14H10Cl2NO2. Na
Exact mass: 316.9986
Mol weight: 318.13

[Efficacy]
Analgesic, Anti-inflammatory, Antipyretic, COX inhibitor

[Targets]
PTGS1 (COX1)
PTGS2 (COX2)

[Pathways of the targets]
Arachidonic acid metabolism (hsa00590)

[Metabolism]
Enzyme: CYP2C9

[Interactions]
Transporter inhibition: SLC22A8

[Class]
Anti-inflammatory
DG01504  Nonsteroidal anti-inflammatory drug (NSAID)
DG01906  Anti-inflammatory drug, acetic acid derivatives
DG01898  Anti-inflammatory drug, phenylacetic acid derivative
Metabolizing enzyme substrate
DG01642  CYP2C9 substrate
Transporter inhibitor
DG02866  SLC22A8 inhibitor

Name of this drug: Diclofenac sodium (JP18/USP)
KEGG drug D00904
Also called: Solaraze (TN); Voltaren (TN)

[Products]
DICLOFENAC (Advanced Rx of Tennessee), DICLOFENAC (Altaire Pharmaceuticals), DICLOFENAC SODIUM (A-S Medication Solutions), DICLOFENAC SODIUM (A-S Medication Solutions), DICLOFENAC SODIUM (A-S Medication Solutions), DICLOFENAC SODIUM (A-S Medication Solutions), DICLOFENAC SODIUM (A-S Medication Solutions), DICLOFENAC SODIUM (A-S Medication Solutions), DICLOFENAC SODIUM (A-S Medication Solutions), DICLOFENAC SODIUM (A-S Medication Solutions), DICLOFENAC SODIUM (A-S Medication Solutions), DICLOFENAC SODIUM (A-S Medication Solutions), DICLOFENAC SODIUM (A-S Medication Solutions), DICLOFENAC SODIUM (A-S Medication Solutions), DICLOFENAC SODIUM (Actavis Pharma), DICLOFENAC SODIUM (Actavis Pharma), DICLOFENAC SODIUM (Advagen Pharma), DICLOFENAC SODIUM (Advagen Pharma), DICLOFENAC SODIUM (Advanced Rx Pharmacy of Tennessee), DICLOFENAC SODIUM (Advanced Rx Pharmacy of Tennessee), DICLOFENAC SODIUM (Advanced Rx Pharmacy of Tennessee), DICLOFENAC SODIUM (Advanced Rx Pharmacy of Tennessee), DICLOFENAC SODIUM (Advanced Rx Pharmacy of Tennessee), DICLOFENAC SODIUM (Advanced Rx Pharmacy of Tennessee), DICLOFENAC SODIUM (Advanced Rx Pharmacy of Tennessee), DICLOFENAC SODIUM (Advanced Rx Pharmacy of Tennessee), DICLOFENAC SODIUM (Advanced Rx Pharmacy of Tennessee), DICLOFENAC SODIUM (Advanced Rx Pharmacy of Tennessee), DICLOFENAC SODIUM (Advanced Rx Pharmacy of Tennessee), DICLOFENAC SODIUM (Advanced Rx Pharmacy of Tennessee), DICLOFENAC SODIUM (Advanced Rx of Tennessee), DICLOFENAC SODIUM (Advanced Rx of Tennessee), DICLOFENAC SODIUM (Advanced Rx of Tennessee), DICLOFENAC SODIUM (Advanced Rx of Tennessee), DICLOFENAC SODIUM (Advanced Rx of Tennessee), DICLOFENAC SODIUM (Advanced Rx of Tennessee), DICLOFENAC SODIUM (Alembic Pharmaceuticals Limited), DICLOFENAC SODIUM (Alembic Pharmaceuticals Limited), DICLOFENAC SODIUM (Alembic Pharmaceuticals), DICLOFENAC SODIUM (Alembic Pharmaceuticals), DICLOFENAC SODIUM (American Health Packaging), DICLOFENAC SODIUM (American Health Packaging), DICLOFENAC SODIUM (Amneal Pharmaceuticals LLC), DICLOFENAC SODIUM (Amneal Pharmaceuticals LLC), DICLOFENAC SODIUM (Amneal Pharmaceuticals of New York LLC), DICLOFENAC SODIUM (Aphena Pharma Solutions - Tennessee), DICLOFENAC SODIUM (Apotex Corp.), DICLOFENAC SODIUM (Asclemed USA), DICLOFENAC SODIUM (Asclemed USA), DICLOFENAC SODIUM (Asclemed USA), DICLOFENAC SODIUM (Asclemed USA), DICLOFENAC SODIUM (Asclemed USA), DICLOFENAC SODIUM (Asclemed USA), DICLOFENAC SODIUM (Asclemed USA), DICLOFENAC SODIUM (Asclemed USA), DICLOFENAC SODIUM (Asclemed USA), DICLOFENAC SODIUM (Asclemed USA), DICLOFENAC SODIUM (Asclemed USA), DICLOFENAC SODIUM (Aurobindo Pharma Limited), DICLOFENAC SODIUM (Aurolife Pharma LLC), DICLOFENAC SODIUM (AvKARE), DICLOFENAC SODIUM (AvKARE), DICLOFENAC SODIUM (Bausch & Lomb Incorporated), DICLOFENAC SODIUM (BluePoint Laboratories), DICLOFENAC SODIUM (BluePoint Laboratories), DICLOFENAC SODIUM (Bryant Ranch Prepack), DICLOFENAC SODIUM (Bryant Ranch Prepack), DICLOFENAC SODIUM (Bryant Ranch Prepack), DICLOFENAC SODIUM (Bryant Ranch Prepack), DICLOFENAC SODIUM (Bryant Ranch Prepack), DICLOFENAC SODIUM (Bryant Ranch Prepack), DICLOFENAC SODIUM (Bryant Ranch Prepack), DICLOFENAC SODIUM (Bryant Ranch Prepack), DICLOFENAC SODIUM (Bryant Ranch Prepack), DICLOFENAC SODIUM (Bryant Ranch Prepack), DICLOFENAC SODIUM (Bryant Ranch Prepack), DICLOFENAC SODIUM (Bryant Ranch Prepack), DICLOFENAC SODIUM (Bryant Ranch Prepack), DICLOFENAC SODIUM (Bryant Ranch Prepack), DICLOFENAC SODIUM (Bryant Ranch Prepack), DICLOFENAC SODIUM (Bryant Ranch Prepack), DICLOFENAC SODIUM (Bryant Ranch Prepack), DICLOFENAC SODIUM (Bryant Ranch Prepack), DICLOFENAC SODIUM (Bryant Ranch Prepack), DICLOFENAC SODIUM (Carlsbad Technology), DICLOFENAC SODIUM (Carlsbad Technology), DICLOFENAC SODIUM (Cipla USA), DICLOFENAC SODIUM (Coupler LLC), DICLOFENAC SODIUM (DIRECT RX), DICLOFENAC SODIUM (Denton Pharma), DICLOFENAC SODIUM (DirectRx), DICLOFENAC SODIUM (Direct_Rx), DICLOFENAC SODIUM (Direct_Rx), DICLOFENAC SODIUM (EXELAN PHARMACEUTICALS), DICLOFENAC SODIUM (Edenbridge Pharmaceuticals LLC.), DICLOFENAC SODIUM (Encube Ethicals Private Limited), DICLOFENAC SODIUM (GLENMARK PHARMACEUTICALS), DICLOFENAC SODIUM (Gabar Health Sciences Corp), DICLOFENAC SODIUM (Golden State Medical Supply), DICLOFENAC SODIUM (IPG PHARMACEUTICALS), DICLOFENAC SODIUM (Ingenus Pharmaceuticals), DICLOFENAC SODIUM (Lannett Company), DICLOFENAC SODIUM (Lupin Pharmaceuticals), DICLOFENAC SODIUM (Lupin Pharmaceuticals), DICLOFENAC SODIUM (Medsource Pharmaceuticals), DICLOFENAC SODIUM (Medsource Pharmaceuticals), DICLOFENAC SODIUM (Medsource Pharmaceuticals), DICLOFENAC SODIUM (NorthStar Rx LLC), DICLOFENAC SODIUM (NorthStar Rx LLC), DICLOFENAC SODIUM (Northwind Pharmaceuticals), DICLOFENAC SODIUM (Northwind Pharmaceuticals), DICLOFENAC SODIUM (Novel Laboratories), DICLOFENAC SODIUM (NuCare Pharmaceuticals), DICLOFENAC SODIUM (NuCare Pharmaceuticals), DICLOFENAC SODIUM (NuCare Pharmaceuticals), DICLOFENAC SODIUM (NuCare Pharmaceuticals), DICLOFENAC SODIUM (NuCare Pharmaceuticals), DICLOFENAC SODIUM (NuCare Pharmaceuticals), DICLOFENAC SODIUM (NuCare Pharmaceuticals), DICLOFENAC SODIUM (NuCare Pharmaceuticals), DICLOFENAC SODIUM (NuCare Pharmaceuticals), DICLOFENAC SODIUM (NuCare Pharmaceuticals), DICLOFENAC SODIUM (NuCare Pharmaceuticals), DICLOFENAC SODIUM (NuCare Pharmaceuticals), DICLOFENAC SODIUM (NuCare Pharmaceuticals), DICLOFENAC SODIUM (Oceanside Pharmaceuticals), DICLOFENAC SODIUM (PD-Rx Pharmaceuticals), DICLOFENAC SODIUM (PD-Rx Pharmaceuticals), DICLOFENAC SODIUM (Padagis Israel Pharmaceuticals), DICLOFENAC SODIUM (Preferred Pharmaceuticals), DICLOFENAC SODIUM (Preferred Pharmaceuticals), DICLOFENAC SODIUM (Preferred Pharmaceuticals), DICLOFENAC SODIUM (Preferred Pharmaceuticals), DICLOFENAC SODIUM (Preferred Pharmaceuticals), DICLOFENAC SODIUM (Preferred Pharmaceuticals), DICLOFENAC SODIUM (Preferred Pharmaceuticals), DICLOFENAC SODIUM (Preferred Pharmaceuticals), DICLOFENAC SODIUM (Preferred Pharmaceuticals), DICLOFENAC SODIUM (Preferred Pharmaceuticals), DICLOFENAC SODIUM (Preferred Pharmaceuticals), DICLOFENAC SODIUM (Preferred Pharmaceuticals), DICLOFENAC SODIUM (Preferred Pharmaceuticals), DICLOFENAC SODIUM (Preferred Pharmaceuticals), DICLOFENAC SODIUM (Proficient Rx LP), DICLOFENAC SODIUM (Proficient Rx LP), DICLOFENAC SODIUM (Proficient Rx LP), DICLOFENAC SODIUM (Proficient Rx LP), DICLOFENAC SODIUM (Proficient Rx LP), DICLOFENAC SODIUM (Proficient Rx LP), DICLOFENAC SODIUM (Proficient Rx LP), DICLOFENAC SODIUM (Proficient Rx LP), DICLOFENAC SODIUM (Proficient Rx LP), DICLOFENAC SODIUM (Proficient Rx LP), DICLOFENAC SODIUM (Proficient Rx LP), DICLOFENAC SODIUM (Proficient Rx LP), DICLOFENAC SODIUM (Proficient Rx LP), DICLOFENAC SODIUM (Proficient Rx LP), DICLOFENAC SODIUM (Proficient Rx LP), DICLOFENAC SODIUM (Proficient Rx LP), DICLOFENAC SODIUM (Proficient Rx LP), DICLOFENAC SODIUM (Proficient Rx LP), DICLOFENAC SODIUM (Proficient Rx LP), DICLOFENAC SODIUM (Proficient Rx LP), DICLOFENAC SODIUM (Proficient Rx LP), DICLOFENAC SODIUM (Proficient Rx LP), DICLOFENAC SODIUM (PureTek Corporation), DICLOFENAC SODIUM (Quality Care Products LLC), DICLOFENAC SODIUM (Quality Care Products LLC), DICLOFENAC SODIUM (Quality Care Products), DICLOFENAC SODIUM (Quality Care Products), DICLOFENAC SODIUM (Quality Care Products), DICLOFENAC SODIUM (Quality Care Products), DICLOFENAC SODIUM (Quality Care Products), DICLOFENAC SODIUM (REMEDYREPACK), DICLOFENAC SODIUM (REMEDYREPACK), DICLOFENAC SODIUM (REMEDYREPACK), DICLOFENAC SODIUM (REMEDYREPACK), DICLOFENAC SODIUM (REMEDYREPACK), DICLOFENAC SODIUM (REMEDYREPACK), DICLOFENAC SODIUM (REMEDYREPACK), DICLOFENAC SODIUM (REMEDYREPACK), DICLOFENAC SODIUM (REMEDYREPACK), DICLOFENAC SODIUM (REMEDYREPACK), DICLOFENAC SODIUM (REPHARM LLC), DICLOFENAC SODIUM (RedPharm Drug), DICLOFENAC SODIUM (RedPharm Drug), DICLOFENAC SODIUM (RedPharm Drug), DICLOFENAC SODIUM (RedPharm Drug), DICLOFENAC SODIUM (Redpharm Drug), DICLOFENAC SODIUM (Rising Pharma Holdings), DICLOFENAC SODIUM (Sandoz), DICLOFENAC SODIUM (St. Mary's Medical Park Pharmacy), DICLOFENAC SODIUM (St. Mary's Medical Park Pharmacy), DICLOFENAC SODIUM (St. Mary's Medical Park Pharmacy), DICLOFENAC SODIUM (Taro Pharmaceuticals U.S.A.), DICLOFENAC SODIUM (Taro Pharmaceuticals U.S.A.), DICLOFENAC SODIUM (Taro Pharmaceuticals U.S.A.), DICLOFENAC SODIUM (Viona Pharmaceuticals), DICLOFENAC SODIUM (Zydus Lifesciences Limited), DICLOFENAC SODIUM 1.5% (Proficient Rx LP), DICLOFENAC SODIUM 1.5% (SOLA Pharmaceuticals), DICLOFENAC SODIUM DELAYED RELEASE (A-S Medication Solutions), DICLOFENAC SODIUM DELAYED RELEASE (Cambridge Therapeutics Technologies), DICLOFENAC SODIUM GEL (Direct_Rx), DICLOFENAC SODIUM GEL (Direct_Rx), DICLOFENAC SODIUM GEL (Direct_Rx), DICLOFENAC SODIUM TOPICAL SOLUTION (Direct_Rx), DICLOFENAC SODIUM TOPICAL SOLUTION (Direct_Rx), VAROPHEN (V2 Pharma)

[Classification]
Anatomical Therapeutic Chemical (ATC) classification > D DERMATOLOGICALS > D11 OTHER DERMATOLOGICAL PREPARATIONS > D11A OTHER DERMATOLOGICAL PREPARATIONS > D11AX Other dermatologicals > D11AX18 Diclofenac
Anatomical Therapeutic Chemical (ATC) classification > M MUSCULO-SKELETAL SYSTEM > M01 ANTIINFLAMMATORY AND ANTIRHEUMATIC PRODUCTS > M01A ANTIINFLAMMATORY AND ANTIRHEUMATIC PRODUCTS, NON-STEROIDS > M01AB Acetic acid derivatives and related substances > M01AB05 Diclofenac
Anatomical Therapeutic Chemical (ATC) classification > M MUSCULO-SKELETAL SYSTEM > M02 TOPICAL PRODUCTS FOR JOINT AND MUSCULAR PAIN > M02A TOPICAL PRODUCTS FOR JOINT AND MUSCULAR PAIN > M02AA Antiinflammatory preparations, non-steroids for topical use > M02AA15 Diclofenac
Anatomical Therapeutic Chemical (ATC) classification > S SENSORY ORGANS > S01 OPHTHALMOLOGICALS > S01B ANTIINFLAMMATORY AGENTS > S01BC Antiinflammatory agents, non-steroids > S01BC03 Diclofenac
USP drug classification > Analgesics > Nonsteroidal Anti-inflammatory Drugs > Diclofenac
USP drug classification > Dermatological Agents > Dermatological Agents, Other > Warts and Actinic Keratosis Agents > Diclofenac
USP drug classification > Ophthalmic Agents > Ophthalmic Anti-inflammatories > Nonsteroidal Anti-Inflammatory Drugs, Ophthalmic > Diclofenac
Therapeutic category of drugs in Japan > 1  Agents affecting nervous system and sensory organs > 11  Agents affecting central nervous system > 114  Antipyretics and analgesics, anti-inflammatory agents > 1147  Phenylacetates
Therapeutic category of drugs in Japan > 1  Agents affecting nervous system and sensory organs > 13  Agents affecting sensory organs > 131  Ophthalmic agents > 1319  Others
Therapeutic category of drugs in Japan > 2  Agents affecting individual organs > 26  Epidermides > 264  Analgesics, anti-itchings, astringents, anti-inflammatory agents > 2649  Others
Classification of Japanese OTC drugs > Agents for integumentary system > 57 Analgesic, antipruritic, astringent, and anti-inflammatory remedies (incl. gel patches)
Risk category of Japanese OTC drugs > Second-class OTC drugs > Inorganic and organic chemicals > Diclofenac
Drug groups > Anti-inflammatory > DG01504  Nonsteroidal anti-inflammatory drug (NSAID) > DG01906  Anti-inflammatory drug, acetic acid derivatives > DG01898  Anti-inflammatory drug, phenylacetic acid derivative > DG00441  Diclofenac
Drug groups > Metabolizing enzyme substrate > DG01642  CYP2C9 substrate > DG00441  Diclofenac
Drug groups > Transporter inhibitor > DG02866  SLC22A8 inhibitor > DG00441  Diclofenac
Drug classes > Anti-inflammatory > DG01504  Nonsteroidal anti-inflammatory drug (NSAID)
Target-based classification of drugs > Enzymes > Oxidoreductases (EC1) > Prostaglandin synthase > PTGS1 (COX1)
Target-based classification of drugs > Enzymes > Oxidoreductases (EC1) > Prostaglandin synthase > PTGS2 (COX2)
Drugs listed in the Japanese Pharmacopoeia > Chemicals
Drug metabolizing enzymes and transporters [br08309.html] > Drug metabolizing enzymes
Drug metabolizing enzymes and transporters [br08309.html] > Drug transporters
Rx-to-OTC switch list in the USA [br08315.html]
Rx-to-OTC switch list in Japan [br08314.html]

[Comment]
Therapeutic category: 1147 1319 2649
ATC code: D11AX18 M01AB05 M02AA15 S01BC03
Chemical structure group: DG00441
Product (DG00441): D00903<US> D00904<JP/US> D07818<US>
Product (mixture): D11091<US>

[Cross-references]
CAS: 15307-79-6
PubChem: 7847968
ChEBI: 4509
LigandBox: D00904
NIKKAJI: J8.556A
